fenpyroximate
Homo sapiens, Comparative Toxicogenomics Database, MeSH C415144

Fenpyroximate results in increased expression of mRNA:
- ABCA1, APEX1, ARHGAP9, ASNS, ASS1, ATF4, ATF5, AURKA, B2M, BIRC5, CANX, CARS1, CBX4, CCNB1, CCNB2, CDK1, CDK6, CDKN3, CEBPB, CHAC1, CHEK1, CHKA, CKS1B, CKS2, CLIC4, CNPY3, CNTN1, COA6, COL16A1, CREBRF, CREG1, CRELD2, CRTAP, CTNNAL1, DDIT3, DEPDC1B, DLGAP5, DNAJB14, DUSP4, EGR1, EIF2S2, EIF4EBP1, ERO1A, ERO1B, EXOSC8, RUMY1, RUMY3, FBL, FGF2, FTH1, FTL, GADD45B, GADD45G, GCLM, GDF15, GFUS, GRB10, H1-2, H2AC11, H2AC15, H2AC19, H2AC6, H2AC8, H2BC13, H2BC14, H2BC15, H2BC3, H2BC5, H2BC9, H3C10, H3C2, H3C3, H3C4, HAPSTR1, HCST, HERPUD1, HES1, HMOX1, HSP90B1, HSPA1B, HSPE1, ID2, IFRD1, IPO5, JMJD6, KIF15, KIF20A, KNL1, MANF, MCM7, MDK, ME1, MKI67, MTHFD2, NDUFA1, NEK2, NQO1, NR3C1, OAZ1, OSTC, PARP2, PDIA6, PGM3, PHGDH, PLIN2, POLE3, PRR11, PSAT1, PSMA1, RNF4, RPA3, RPL11, RPL17, RPL27, RPL28, RPL32, RPL36, RPL36AL, RPL9, RPS13, RPS18, RPS2, RPS25, RPS27A, RPS3, RPS5, RPS7, RSL24D1, S100A13, S100A4, SELENOS, SEPTIN10, SERTAD1, SESN2, SHCBP1, SLC38A1, SLC3A2, SLC7A5, SMC3, SNAI2, SNHG8, SNRPD3, SPAG5, SPC25, SRSF10, SYTL1, TACC3, TOP2A, TPX2, TRIB3 (PMID 33512557)
- TSC22D3, TXNDC5, TXNRD1, UBA52, UBE2C, UQCRQ, VEGFA, WARS1, XBP1, ZFAND2A, ZRANB2 (PMID 33512557)
- CYP3A5, KLHL24, NOS3, PFKP (PMID 34642769)
- BAX, TP53 (PMID 36933581)
- CYP1A1, S100P (PMID 32194361)

Fenpyroximate results in decreased expression of mRNA:
- AKR1B1, AKR7A2, AKT1, ALDH9A1, AMER1, ANO10, AP3M1, ARRDC4, ATMIN, ATP5F1B, ATP5F1C, ATP6V1B2, B3GALT6, BCL2L13, BMF, BPHL, BZW1, C2CD5, CBR1, CD24, CDH10, CDH2, CDK5R1, CEL, CFL2, COPS5, CTNND1, CTPS1, CTTN, DAAM1, DAXX, DCK, DFFB, DNTTIP2, DRD2, EEF1G, ELMOD1, EP300, EPHB2, EXOSC4, FBXO7, G6PD, GAP43, GLDC, GLI3, GLRX, GNAI2, GRM4, GSTM2, HDAC2, HNRNPM, HTATSF1, ID1, IGF1R, IGFBP2, INA, ITPR2, KDM3A, KDM5B, KIF5C, KYAT3, LOXL1, LRRC41, MAP1B, MAP6, MLLT11, MNAT1, MORN2, MSI2, MTA1, NAV1, NCAN, NFATC3, NFIL3, NFKBIB, NIT1, NOTCH3, NR2F1, NR5A1, NRCAM, NRXN1, NTRK1, OLFML2B, PAFAH1B3, PEBP1, PEG10, PHLDA1, PIK3C2B, PINK1, PIP4K2B, PITPNA, PPP2R1A, PRKAG1, PRKAR1A, PRKN, PTK2B, RIPK1, RNPS1, SATB1, SEMA4B, SEMA6D, SLC17A6, SLC35A5, SMNDC1, SOCS2, SPDEF, STK25, TCF4, TERF2IP, TFDP1, TGFB3, TLK2, TM9SF3, TMEM185A, TNC, TRIM13, TRPV1, TSG101, TSPAN3, TST, TUBB2B, TXNIP, UBE2Q2, VGLL4, VPS72, YWHAB, ZBTB41, ZNG1E, ZNG1F (PMID 33512557)
- ARG1, CYP7A1, G6PC1 (PMID 32194361)
- DDC, VAPB (PMID 34642769)
- BCL2 (PMID 36933581)

Fenpyroximate results in increased activity of protein:
- CASP3, CAT (PMID 35580743)
- CASP9 (PMID 36933581)
- NFE2L2 (PMID 30818834)
- THRA (PMID 20143881)

Fenpyroximate results in decreased expression of protein:
- CYP2C19, CYP7A1 (PMID 32194361)

Fenpyroximate affects the activity of protein:
- CAT (PMID 36933581)

Fenpyroximate results in increased expression of protein:
- S100P (PMID 32194361)

Interactions in context:
- Acetylcysteine inhibits the reaction [fenpyroximate results in increased activity of CASP3 protein] (PMID 36933581)
- fenpyroximate inhibits the reaction [Estradiol results in increased activity of ESR2 protein] (PMID 30818834)
- fenpyroximate inhibits the reaction [PPARGC1A protein results in increased activity of ESRRA protein] (PMID 30818834)
- fenpyroximate inhibits the reaction [XCT790 results in decreased activity of ESRRA protein] (PMID 30818834)
- fenpyroximate inhibits the reaction [Promegestone results in increased activity of PGR protein] (PMID 30818834)
- SNCA protein results in increased susceptibility to fenpyroximate (PMID 16239214)

Effects on cell and tissue processes:
- fenpyroximate results in increased apoptotic process, in Neurons, Cell Line, Tumor (PMID 35580743)
- fenpyroximate results in increased apoptotic process, in HCT116 Cells (PMID 36933581)
- fenpyroximate affects ATP metabolic process, in Neurons, Cell Line, Transformed, Intracellular Space (PMID 33512557)
- fenpyroximate affects ATP metabolic process, in Hep G2 Cells, Cytoplasm (PMID 34642769)
- [fenpyroximate affects ATP metabolic process] which results in decreased abundance of Adenosine Triphosphate, in Neurons, Cell Line, Transformed, Intracellular Space (PMID 33512557)
- [fenpyroximate affects ATP metabolic process] which results in decreased abundance of Adenosine Triphosphate, in Hep G2 Cells, Cytoplasm (PMID 34642769)
- fenpyroximate results in increased cell death, in Hep G2 Cells, Spheroids, Cellular (PMID 32607615)
- fenpyroximate results in decreased cell population proliferation, in Hep G2 Cells (PMID 34642769)
- Acetylcysteine inhibits the reaction [fenpyroximate results in decreased cellular metabolic process], in HCT116 Cells (PMID 36933581)
- benzyloxycarbonylvalyl-alanyl-aspartyl fluoromethyl ketone inhibits the reaction [fenpyroximate results in decreased cellular metabolic process], in Neurons, Cell Line, Tumor (PMID 35580743)
- fenpyroximate results in decreased cellular metabolic process, in Kidney, Cell Line, Transformed (PMID 32607615)
- fenpyroximate results in decreased cellular metabolic process, in Neurons, Cell Line, Tumor (PMID 33512557, 35580743)
- fenpyroximate results in decreased cellular metabolic process, in HCT116 Cells (PMID 36933581)
- [Galactose results in increased susceptibility to fenpyroximate] which results in decreased cellular metabolic process, in Hep G2 Cells (PMID 32607615, 34642769)
- fenpyroximate results in decreased cellular respiration, in Kidney, Cell Line, Transformed (PMID 32607615)
- fenpyroximate results in decreased cellular respiration, in Hep G2 Cells (PMID 32607615)
- fenpyroximate results in decreased cellular respiration, in Neurons, Cell Line, Transformed, Mitochondria (PMID 33512557)
- fenpyroximate results in increased detection of oxidative stress, in HCT116 Cells (PMID 36933581)
- [fenpyroximate results in increased detection of oxidative stress] which results in increased abundance of Malondialdehyde, in HCT116 Cells (PMID 36933581)
- [fenpyroximate results in increased detection of oxidative stress] which results in increased abundance of Reactive Oxygen Species, in HCT116 Cells (PMID 36933581)
- fenpyroximate results in increased DNA catabolic process, in Neurons, Cell Line, Tumor (PMID 35580743)
- Acetylcysteine inhibits the reaction [fenpyroximate results in increased DNA catabolic process, endonucleolytic], in HCT116 Cells (PMID 36933581)
- fenpyroximate results in increased DNA catabolic process, endonucleolytic, in HCT116 Cells (PMID 36933581)
- [fenpyroximate affects mitotic cell cycle process] which results in increased G0 to G1 transition, in HCT116 Cells (PMID 36933581)
- fenpyroximate results in increased glycolytic process, in Kidney, Cell Line, Transformed (PMID 32607615)
- fenpyroximate results in increased glycolytic process, in Hep G2 Cells (PMID 32607615)
- fenpyroximate affects lipid catabolic process, in Neurons, Cell Line, Tumor (PMID 35580743)
- [fenpyroximate affects lipid catabolic process] which results in increased abundance of Malondialdehyde, in Neurons, Cell Line, Tumor (PMID 35580743)
- fenpyroximate affects mitotic cell cycle process, in HCT116 Cells (PMID 36933581)
- fenpyroximate results in decreased neuron projection development, in Neurons, Cell Line, Tumor (PMID 33512557)
- fenpyroximate results in decreased neuron projection development, in Neurons, Cell Line, Transformed (PMID 33512557)
- fenpyroximate affects reactive oxygen species metabolic process, in Neurons, Cell Line, Tumor (PMID 35580743)
- [fenpyroximate affects reactive oxygen species metabolic process] which results in increased abundance of Reactive Oxygen Species, in Neurons, Cell Line, Tumor (PMID 35580743)
- Acetylcysteine inhibits the reaction [fenpyroximate affects regulation of mitochondrial membrane potential], in HCT116 Cells, Mitochondria (PMID 36933581)
- fenpyroximate affects regulation of mitochondrial membrane potential, in Kidney, Cell Line, Transformed, Mitochondria (PMID 32607615)
- fenpyroximate affects regulation of mitochondrial membrane potential, in Hep G2 Cells, Mitochondria (PMID 32607615, 34642769)
- fenpyroximate affects regulation of mitochondrial membrane potential, in Neurons, Cell Line, Tumor, Mitochondria (PMID 33512557, 35580743)
- fenpyroximate affects regulation of mitochondrial membrane potential, in HCT116 Cells, Mitochondria (PMID 36933581)
- fenpyroximate affects superoxide dismutase activity, in HCT116 Cells (PMID 36933581)
- fenpyroximate results in increased superoxide dismutase activity, in Neurons, Cell Line, Tumor (PMID 35580743)
- fenpyroximate affects triglyceride metabolic process, in Liver, Cell Line, Tumor (PMID 32810590)
- [fenpyroximate affects triglyceride metabolic process] which results in increased abundance of Triglycerides, in Liver, Cell Line, Tumor (PMID 32810590)
